DNA-Hydroxymethyl-cytosines (cpd26895) in ModelSEED biochemistry

formula C10H13N3O11P2R2, charge -2; SMILES *OP(=O)([O-])OC[C@H]1O[C@@H](n2cc(CO)c(N)nc2=O)C[C@@H]1OP(=O)([O-])O*

Synonyms: DNA containing 5-hydroxymethylcytosine; a 5-hydroxymethylcytosine in DNA; a DNA 5-hydroxymethylcytosine

MetaCyc DNA-Hydroxymethyl-cytosines

Formed in:
- O2 + 2-Oxoglutarate + 5-Methylcytosine-DNA <=> CO2 + Succinate + DNA-Hydroxymethyl-cytosines (rxn58410)
Consumed in:
- DNA-Hydroxymethyl-cytosines + UDP-GLUCOSE <=> UDP + H+ + Alpha-Glycosylated-Hydroxymethyl-DNAs (rxn17590, EC 2.4.1.26)
- DNA-Hydroxymethyl-cytosines + UDP-GLUCOSE <=> UDP + H+ + Beta-Glycosylated-Hydroxymethylated-DNAs (rxn17591, EC 2.4.1.27)
- UDP-glucose + DNA-Hydroxymethyl-cytosines <=> UDP + H+ + Beta-Glycosylated-Hydroxymethylated-DNAs (rxn46063, EC 2.4.1.27)
- UDP-glucose + DNA-Hydroxymethyl-cytosines <=> UDP + H+ + Alpha-Glycosylated-Hydroxymethyl-DNAs (rxn46143, EC 2.4.1.26)
- O2 + 2-Oxoglutarate + DNA-Hydroxymethyl-cytosines <=> H2O + CO2 + Succinate + a 5-formylcytosine in DNA (rxn59698)